RHEA:38875: 23S rRNA pseudouridine(2604) synthase

Enzyme classification: EC 5.4.99.21, 23S rRNA pseudouridine(2604) synthase
Equation: uridine(2604) in 23S rRNA = pseudouridine(2604) in 23S rRNA
Left side:
- uridine(2604) in 23S rRNA: GENERIC:10093; reactive part UMP residue (CHEBI:65315, position 2604)
Right side:
- pseudouridine(2604) in 23S rRNA: GENERIC:10094; reactive part psi-uridine residue (CHEBI:65314, position 2604)
Reaction SMILES (left to right): *O[C@H]1[C@@H](O)[C@H](N2C=CC(=O)NC2=O)O[C@@H]1COP(*)(=O)[O-]>>*O[C@H]1[C@@H](O)[C@H](C2=CNC(=O)NC2=O)O[C@@H]1COP(*)(=O)[O-]
Status: approved, chemically balanced.
Gene Ontology function: GO:0160138 23S rRNA pseudouridine(2604) synthase activity
Cross-references: EcoCyc RXN-11835; MetaCyc RXN-11835
Specific form of: a uridine in rRNA = a pseudouridine in rRNA (RHEA:54568)

Enzymes curated in Swiss-Prot (6 proteins, 6 organisms):
- Escherichia coli (strain K12): rluF, Dual-specificity RNA pseudouridine synthase RluF (P32684; experimental; PMID:11720289, PMID:19298824, PMID:27551044)
- Escherichia coli O157:H7: rluF, Dual-specificity RNA pseudouridine synthase RluF (Q8X4L9; by similarity)
- Escherichia coli O6:H1 (strain CFT073 / ATCC 700928 / UPEC): rluF, Dual-specificity RNA pseudouridine synthase RluF (Q8FB47; by similarity)
- Salmonella typhi: rluF, Dual-specificity RNA pseudouridine synthase RluF (Q8Z1V3; by similarity)
- Salmonella typhimurium (strain LT2 / SGSC1412 / ATCC 700720): rluF, Dual-specificity RNA pseudouridine synthase RluF (Q8ZKL1; by similarity)
- Shigella flexneri: rluF, Dual-specificity RNA pseudouridine synthase RluF (Q83IR6; by similarity)

Literature: PMID:11720289, PMID:16712869, PMID:19298824
